Endoglin ENG (Endoglin, ENG, UniProt P17813)

Organism: Homo sapiens

Function
Major glycoprotein of vascular endothelium. Involved in the regulation of angiogenesis. May play a critical role in the binding of endothelial cells to integrins and/or other RGD receptors. Acts as TGF-beta coreceptor and is involved in the TGF-beta/BMP signaling cascade. Required for GDF2/BMP9 signaling through SMAD1 in endothelial cells and modulates TGF-beta1 signaling through SMAD3.

Reactions it takes part in
hypoxia-inducible factor-1α => Endoglin ENG